An enzyme

[Reaction]
- D-glucose + a quinone = D-glucono-1,5-lactone + a quinol

[Reactions in KEGG]
- D-Glucose + Quinone <=> D-Glucono-1,5-lactone + Hydroquinone (R00305)

[Substrates]
- D-glucose; quinone

[Products]
- D-glucono-1,5-lactone; quinol

[Pathways]
- Pentose phosphate pathway (map00030)
- Metabolic pathways (map01100)
- Biosynthesis of secondary metabolites (map01110)

The enzyme described above: glucose 1-dehydrogenase (FAD, quinone)
EC 1.1.5.9
Class: Oxidoreductases > Acting on the CH-OH group of donors > With a quinone or similar compound as acceptor
Systematic name: D-glucose:quinone 1-oxidoreductase
Also called: glucose dehydrogenase (Aspergillus); FAD-dependent glucose dehydrogenase; D-glucose:(acceptor) 1-oxidoreductase; glucose dehydrogenase (acceptor); gdh (gene name)

[Comment]
- A glycoprotein containing one mole of FAD per mole of enzyme. 2,6-Dichloroindophenol can act as acceptor. cf. EC 1.1.5.2, glucose 1-dehydrogenase (PQQ, quinone).

[Orthologs]
- glucose 1-dehydrogenase (FAD, quinone) (GLD, K00115)
- glucose dehydrogenase (gdh, K19813)

[History]
- EC 1.1.5.9 created 1972 as EC 1.1.99.10, modified 1976, transferred 2013 to EC 1.1.5.9

[References]
- Bak TG. Studies on glucose dehydrogenase of Aspergillus oryzae. II. Purification and physical and chemical properties. Biochim Biophys Acta 139:277-93 (1967) PMID:6034674
- Cavener DR and MacIntyre RJ. Biphasic expression and function of glucose dehydrogenase in Drosophila melanogaster. Proc Natl Acad Sci U S A 80:6286-8 (1983) PMID:6413974
- Lovallo N and Cox-Foster DL. Alteration in FAD-glucose dehydrogenase activity and hemocyte behavior contribute to initial disruption of Manduca sexta immune response to Cotesia congregata parasitoids. J Insect Physiol 45:1037-1048 (1999) PMID:12770264
- Inose K et al. Cloning and expression of the gene encoding catalytic subunit of thermostable glucose dehydrogenase from Burkholderia cepacia in Escherichia coli. Biochim Biophys Acta 1645:133-8 (2003) PMID:12573242
- Sygmund C et al. Reduction of quinones and phenoxy radicals by extracellular glucose dehydrogenase from Glomerella cingulata suggests a role in plant pathogenicity. Microbiology 157:3203-12 (2011) PMID:21903757
- Sygmund C et al. Heterologous overexpression of Glomerella cingulata FAD-dependent glucose dehydrogenase in Escherichia coli and Pichia pastoris. Microb Cell Fact 10:106 (2011) PMID:22151971
